Caption: Overall impact of citral treatment on the metabolic pathway of G. vaginalis (G. vaginalis KEGG database)
Paper: Untargeted metabolomics uncovers prime pathways linked to antibacterial action of citral against bacterial vaginosis-causing Gardnerella vaginalis: An in vitro and in vivo study. Ravi Jothi, et al. Heliyon. 2024 Mar 30;10(6). PMC10966606, F12
Pathway figure: Overall impact of citral treatment on the metabolic pathway of G
